Curated chemical-gene interactions, Comparative Toxicogenomics Database (part 3 of 5)
Organism: Homo sapiens

- [Deferoxamine co-treated with the compound] results in increased expression of MIR184 mRNA (PMID 35690295)
- MIR184 mRNA inhibits the reaction [[Deferoxamine co-treated with the compound] results in increased expression of MLH1 mRNA] (PMID 35690295)
- MIR184 mRNA inhibits the reaction [[Deferoxamine co-treated with the compound] results in increased expression of MMP3 mRNA] (PMID 35690295)
- MIR184 mRNA inhibits the reaction [[Deferoxamine co-treated with the compound] results in increased expression of MMP9 mRNA] (PMID 35690295)
- MIR184 mRNA inhibits the reaction [[Deferoxamine co-treated with the compound] results in increased expression of MTOR mRNA] (PMID 35690295)
- MIR184 mRNA inhibits the reaction [[Deferoxamine co-treated with the compound] results in increased expression of PIK3R1 mRNA] (PMID 35690295)
- MIR184 mRNA inhibits the reaction [[Deferoxamine co-treated with the compound] results in increased expression of SOD1 mRNA] (PMID 35690295)
- MIR184 mRNA inhibits the reaction [[Deferoxamine co-treated with the compound] results in increased expression of TNFSF10 mRNA] (PMID 35690295)
- MIR184 mRNA inhibits the reaction [[Deferoxamine co-treated with the compound] results in increased expression of TP53 mRNA] (PMID 35690295)
- MIR184 mRNA inhibits the reaction [[Deferoxamine co-treated with the compound] results in increased expression of VEGFA mRNA] (PMID 35690295)
- Antineoplastic Agents, Immunological inhibits the reaction [[Deferoxamine co-treated with the compound] results in increased expression of MLH1 mRNA] (PMID 35690295)
- [Deferoxamine co-treated with the compound] results in increased expression of MLH1 mRNA (PMID 35690295)
- [Deferoxamine co-treated with the compound] results in increased expression of MMP3 mRNA (PMID 35690295)
- Antineoplastic Agents, Immunological inhibits the reaction [[Deferoxamine co-treated with the compound] results in increased expression of MMP9 mRNA] (PMID 35690295)
- [Deferoxamine co-treated with the compound] results in increased expression of MMP9 mRNA (PMID 35690295)
- Curcumin inhibits the reaction [the compound results in decreased expression of MSRA protein] (PMID 38272317)
- MSRA protein results in decreased susceptibility to the compound (PMID 15914630)
- salvianolic acid B inhibits the reaction [the compound results in decreased expression of MSRA protein] (PMID 38272317)
- MSRB1 protein results in decreased susceptibility to the compound (PMID 15914630)
- Curcumin inhibits the reaction [the compound results in decreased expression of MSRB2 protein] (PMID 38272317)
- MSRB2 protein results in decreased susceptibility to the compound (PMID 15914630)
- salvianolic acid B inhibits the reaction [the compound results in decreased expression of MSRB2 protein] (PMID 38272317)
- MSRB3 protein results in decreased susceptibility to the compound (PMID 15914630)
- MT2A protein inhibits the reaction [the compound results in increased abundance of Reactive Oxygen Species] (PMID 16402917)
- MT2A protein promotes the reaction [the compound results in increased expression of SOD2 mRNA] (PMID 16636651)
- MT2A protein promotes the reaction [the compound results in increased expression of TXNRD1 mRNA] (PMID 16636651)
- MT2A protein results in decreased susceptibility to the compound (PMID 16636651)
- MTF1 gene mutant form results in increased susceptibility to the compound (PMID 15378601)
- [Deferoxamine co-treated with the compound] results in increased expression of MTOR mRNA (PMID 35690295)
- [Pioglitazone co-treated with the compound] results in increased expression of MXD1 mRNA (PMID 20847119)
- Pioglitazone inhibits the reaction [the compound results in increased expression of MXD1 mRNA] (PMID 20847119)
- [Rosiglitazone co-treated with the compound] results in increased expression of MXD1 mRNA (PMID 20847119)
- Rosiglitazone inhibits the reaction [the compound results in increased expression of MXD1 mRNA] (PMID 20847119)
- [Troglitazone co-treated with the compound] results in increased expression of MXD1 mRNA (PMID 20847119)
- Troglitazone inhibits the reaction [the compound results in increased expression of MXD1 mRNA] (PMID 20847119)
- 1-(3,4-dihydroxyphenyl)-3-(2-methoxyphenyl)prop-2-en-1-one inhibits the reaction [the compound affects the localization of NCF1 protein] (PMID 29111459)
- [Pioglitazone co-treated with the compound] results in increased expression of NDRG1 mRNA (PMID 20847119)
- [Rosiglitazone co-treated with the compound] results in increased expression of NDRG1 mRNA (PMID 20847119)
- [Troglitazone co-treated with the compound] results in increased expression of NDRG1 mRNA (PMID 20847119)
- Troglitazone inhibits the reaction [the compound results in increased expression of NDRG1 mRNA] (PMID 20847119)
- Curcumin inhibits the reaction [the compound results in decreased expression of NFE2L2 mRNA] (PMID 38272317)
- Curcumin inhibits the reaction [the compound results in decreased expression of NFE2L2 protein] (PMID 38272317)
- nectandrin-B inhibits the reaction [the compound affects the localization of NFE2L2 protein] (PMID 27511913)
- NFE2L2 mRNA affects the reaction [plumbagin results in decreased susceptibility to the compound] (PMID 20028456)
- Oleanolic Acid inhibits the reaction [the compound results in decreased expression of NFE2L2 protein] (PMID 20100471)
- Plant Extracts inhibits the reaction [the compound results in decreased expression of NFE2L2 protein] (PMID 27050144)
- Quercetin inhibits the reaction [the compound results in decreased expression of NFE2L2 protein] (PMID 27050144)
- salvianolic acid B inhibits the reaction [the compound results in decreased expression of NFE2L2 mRNA] (PMID 38272317)
- salvianolic acid B inhibits the reaction [the compound results in decreased expression of NFE2L2 protein] (PMID 38272317)
- sodium boranocarbonate inhibits the reaction [the compound results in decreased expression of NFE2L2 mRNA] (PMID 30273691)
- Acetylcysteine inhibits the reaction [the compound results in increased expression of NFKB1 protein] (PMID 24394546)
- Curcumin inhibits the reaction [the compound results in decreased expression of NONO mRNA] (PMID 38272317)
- Curcumin inhibits the reaction [the compound results in decreased expression of NONO protein] (PMID 38272317)
- NONO protein promotes the reaction [salvianolic acid B inhibits the reaction [the compound results in decreased expression of NQO1 mRNA]] (PMID 38272317)
- NONO protein promotes the reaction [salvianolic acid B inhibits the reaction [the compound results in decreased expression of NQO1 protein]] (PMID 38272317)
- salvianolic acid B inhibits the reaction [the compound results in decreased expression of NONO mRNA] (PMID 38272317)
- salvianolic acid B inhibits the reaction [the compound results in decreased expression of NONO protein] (PMID 38272317)
- 1-(3,4-dihydroxyphenyl)-3-(2-methoxyphenyl)prop-2-en-1-one inhibits the reaction [the compound results in increased expression of NOX4 protein] (PMID 29111459)
- Curcumin inhibits the reaction [the compound results in decreased expression of NQO1 mRNA] (PMID 38272317)
- Curcumin inhibits the reaction [the compound results in decreased expression of NQO1 protein] (PMID 38272317)
- rutecarpine inhibits the reaction [the compound results in decreased expression of NQO1 protein] (PMID 28025122)
- salvianolic acid B inhibits the reaction [the compound results in decreased expression of NQO1 mRNA] (PMID 38272317)
- salvianolic acid B inhibits the reaction [the compound results in decreased expression of NQO1 protein] (PMID 38272317)
- sodium boranocarbonate inhibits the reaction [the compound results in decreased expression of NQO1 mRNA] (PMID 30273691)
- PAFAH2 protein results in decreased susceptibility to the compound (PMID 12406338)
- 1-(3,4-dihydroxyphenyl)-3-(2-methoxyphenyl)prop-2-en-1-one inhibits the reaction [the compound results in increased cleavage of PARP1 protein] (PMID 29111459)
- acetovanillone inhibits the reaction [the compound results in increased cleavage of PARP1 protein] (PMID 29111459)
- Acetylcysteine inhibits the reaction [the compound results in increased cleavage of PARP1 protein] (PMID 29111459)
- Drugs, Chinese Herbal inhibits the reaction [the compound results in decreased expression of PARP1 protein] (PMID 28733231)
- nectandrin-B inhibits the reaction [the compound results in increased cleavage of PARP1 protein] (PMID 27511913)
- Plant Extracts inhibits the reaction [the compound results in increased cleavage of PARP1 protein] (PMID 27050144)
- Quercetin inhibits the reaction [the compound results in increased cleavage of PARP1 protein] (PMID 27050144)
- [Deferoxamine co-treated with the compound] results in increased expression of PIK3R1 mRNA (PMID 35690295)
- AICA ribonucleotide inhibits the reaction [the compound results in decreased expression of PPARGC1A protein] (PMID 25522270)
- dorsomorphin inhibits the reaction [Resveratrol inhibits the reaction [the compound results in decreased expression of PPARGC1A protein]] (PMID 25522270)
- dorsomorphin promotes the reaction [the compound results in decreased expression of PPARGC1A protein] (PMID 25522270)
- Resveratrol inhibits the reaction [the compound results in decreased expression of PPARGC1A protein] (PMID 25522270)
- Oleanolic Acid inhibits the reaction [the compound results in decreased expression of PRDX1 protein] (PMID 20100471)
- PRDX6 protein results in decreased susceptibility to the compound (PMID 14741336)
- 1-(3,4-dihydroxyphenyl)-3-(2-methoxyphenyl)prop-2-en-1-one inhibits the reaction [the compound results in increased expression of PTGS2 mRNA] (PMID 28063877)
- 2-chloro-5-nitrobenzanilide inhibits the reaction [the compound results in increased expression of PTGS2 mRNA] (PMID 16417216)
- Pioglitazone inhibits the reaction [the compound results in increased expression of RANBP2 mRNA] (PMID 20847119)
- Rosiglitazone inhibits the reaction [the compound results in increased expression of RANBP2 mRNA] (PMID 20847119)
- Troglitazone inhibits the reaction [the compound results in increased expression of RANBP2 mRNA] (PMID 20847119)
- Pioglitazone inhibits the reaction [the compound results in increased expression of REEP3 mRNA] (PMID 20847119)
- Rosiglitazone inhibits the reaction [the compound results in increased expression of REEP3 mRNA] (PMID 20847119)
- Troglitazone inhibits the reaction [the compound results in increased expression of REEP3 mRNA] (PMID 20847119)
- Pioglitazone inhibits the reaction [the compound results in increased expression of RICTOR mRNA] (PMID 20847119)
- Rosiglitazone inhibits the reaction [the compound results in increased expression of RICTOR mRNA] (PMID 20847119)
- [Troglitazone co-treated with the compound] results in decreased expression of RICTOR mRNA (PMID 20847119)
- Troglitazone inhibits the reaction [the compound results in increased expression of RICTOR mRNA] (PMID 20847119)
- [Pioglitazone co-treated with the compound] results in decreased expression of RIOX1 mRNA (PMID 20847119)
- [Rosiglitazone co-treated with the compound] results in decreased expression of RIOX1 mRNA (PMID 20847119)
- Rosiglitazone inhibits the reaction [the compound results in decreased expression of RIOX1 mRNA] (PMID 20847119)
- Troglitazone inhibits the reaction [the compound results in decreased expression of RIOX1 mRNA] (PMID 20847119)
- U 0126 inhibits the reaction [the compound results in increased phosphorylation of RPS6KA1 protein] (PMID 17003459)
- [Pioglitazone co-treated with the compound] results in decreased expression of RPUSD2 mRNA (PMID 20847119)
- [Rosiglitazone co-treated with the compound] results in decreased expression of RPUSD2 mRNA (PMID 20847119)
- Troglitazone inhibits the reaction [the compound results in decreased expression of RPUSD2 mRNA] (PMID 20847119)
- dimethyl mercaptosuccinate inhibits the reaction [SELENOP protein results in decreased susceptibility to the compound] (PMID 16632112)
- SELENOP protein results in decreased susceptibility to the compound (PMID 16632112)
- hyperoside inhibits the reaction [the compound results in decreased expression of SIRT1 protein] (PMID 18552516)
- SIRT3 mutant form inhibits the reaction [Resveratrol inhibits the reaction [the compound results in decreased activity of and results in increased acetylation of SOD2 protein]] (PMID 25522270)
- [Pioglitazone co-treated with the compound] results in increased expression of SLC2A14 mRNA (PMID 20847119)
- [Rosiglitazone co-treated with the compound] results in increased expression of SLC2A14 mRNA (PMID 20847119)
- Rosiglitazone inhibits the reaction [the compound results in increased expression of SLC2A14 mRNA] (PMID 20847119)
- [Troglitazone co-treated with the compound] results in increased expression of SLC2A14 mRNA (PMID 20847119)
- Troglitazone inhibits the reaction [the compound results in increased expression of SLC2A14 mRNA] (PMID 20847119)
- [Pioglitazone co-treated with the compound] results in increased expression of SLC2A3 mRNA (PMID 20847119)
- [Rosiglitazone co-treated with the compound] results in increased expression of SLC2A3 mRNA (PMID 20847119)
- Rosiglitazone inhibits the reaction [the compound results in increased expression of SLC2A3 mRNA] (PMID 20847119)
- [Troglitazone co-treated with the compound] results in increased expression of SLC2A3 mRNA (PMID 20847119)
- Troglitazone inhibits the reaction [the compound results in increased expression of SLC2A3 mRNA] (PMID 20847119)
- Pioglitazone inhibits the reaction [the compound results in increased expression of SLTM mRNA] (PMID 20847119)
- Rosiglitazone inhibits the reaction [the compound results in increased expression of SLTM mRNA] (PMID 20847119)
- [Troglitazone co-treated with the compound] results in decreased expression of SLTM mRNA (PMID 20847119)
- Troglitazone inhibits the reaction [the compound results in increased expression of SLTM mRNA] (PMID 20847119)
- Antineoplastic Agents, Immunological inhibits the reaction [[Deferoxamine co-treated with the compound] results in increased expression of SOD1 mRNA] (PMID 35690295)
- [Deferoxamine co-treated with the compound] results in increased expression of SOD1 mRNA (PMID 35690295)
- LGM2605 promotes the reaction [the compound results in increased expression of SOD1 mRNA] (PMID 31627909)
- 3,4-dihydroxyphenyllactic acid inhibits the reaction [the compound results in decreased expression of SOD2 protein] (PMID 29128606)
- [Deferoxamine co-treated with the compound] results in increased expression of SOD2 mRNA (PMID 35690295)
- LGM2605 promotes the reaction [the compound results in increased expression of SOD2 mRNA] (PMID 31627909)
- Plant Extracts inhibits the reaction [the compound results in decreased expression of SOD2 protein] (PMID 27050144)
- Quercetin inhibits the reaction [the compound results in decreased expression of SOD2 protein] (PMID 27050144)
- Resveratrol inhibits the reaction [the compound results in decreased activity of and results in increased acetylation of SOD2 protein] (PMID 25522270)
- SOD2 protein affects the susceptibility to the compound (PMID 20107204)
- the compound results in decreased activity of and results in increased acetylation of SOD2 protein (PMID 25522270)
- the compound results in increased degradation of [SPTA1 protein binds to SPTB protein] (PMID 15040847)
- [Pioglitazone co-treated with the compound] results in increased expression of ST3GAL1 mRNA (PMID 20847119)
- Pioglitazone inhibits the reaction [the compound results in increased expression of ST3GAL1 mRNA] (PMID 20847119)
- [Rosiglitazone co-treated with the compound] results in increased expression of ST3GAL1 mRNA (PMID 20847119)
- Rosiglitazone inhibits the reaction [the compound results in increased expression of ST3GAL1 mRNA] (PMID 20847119)
- [Troglitazone co-treated with the compound] results in increased expression of ST3GAL1 mRNA (PMID 20847119)
- Troglitazone inhibits the reaction [the compound results in increased expression of ST3GAL1 mRNA] (PMID 20847119)
- 3,4-dihydroxyphenyllactic acid inhibits the reaction [the compound results in decreased phosphorylation of STAT3 protein] (PMID 29128606)
- [Pioglitazone co-treated with the compound] results in decreased expression of TMEM177 mRNA (PMID 20847119)
- [Rosiglitazone co-treated with the compound] results in decreased expression of TMEM177 mRNA (PMID 20847119)
- [Troglitazone co-treated with the compound] results in decreased expression of TMEM177 mRNA (PMID 20847119)
- Troglitazone inhibits the reaction [the compound results in decreased expression of TMEM177 mRNA] (PMID 20847119)
- 1-(3,4-dihydroxyphenyl)-3-(2-methoxyphenyl)prop-2-en-1-one inhibits the reaction [the compound results in increased expression of TNF mRNA] (PMID 29111459)
- 1-(3,4-dihydroxyphenyl)-3-(2-methoxyphenyl)prop-2-en-1-one inhibits the reaction [the compound results in increased secretion of TNF protein] (PMID 29111459)
- acetovanillone inhibits the reaction [the compound results in increased secretion of TNF protein] (PMID 29111459)
- Acetylcysteine inhibits the reaction [the compound results in increased secretion of TNF protein] (PMID 29111459)
- Catechin inhibits the reaction [the compound results in increased expression of TNF mRNA] (PMID 29935159)
- [Deferoxamine co-treated with the compound] results in increased expression of TNF mRNA (PMID 35690295)
- Grape Seed Extract inhibits the reaction [the compound results in increased expression of TNF mRNA] (PMID 29935159)
- Antineoplastic Agents, Immunological inhibits the reaction [[Deferoxamine co-treated with the compound] results in increased expression of TNFSF10 mRNA] (PMID 35690295)
- [Deferoxamine co-treated with the compound] results in increased expression of TNFSF10 mRNA (PMID 35690295)
- Antineoplastic Agents, Immunological inhibits the reaction [[Deferoxamine co-treated with the compound] results in increased expression of TP53 mRNA] (PMID 35690295)
- [Deferoxamine co-treated with the compound] results in increased expression of TP53 mRNA (PMID 35690295)
- Niacinamide inhibits the reaction [the compound results in increased expression of TP53 protein] (PMID 12782109)
- S-ethyl glutathione inhibits the reaction [the compound results in increased expression of TP53 protein modified form] (PMID 17555331)
- TXN protein results in decreased susceptibility to the compound (PMID 10754530)
- TXN2 protein results in decreased susceptibility to the compound (PMID 18550601)
- LGM2605 promotes the reaction [the compound results in increased expression of TXNL1 mRNA] (PMID 31627909)
- Curcumin inhibits the reaction [the compound results in decreased expression of UBA7 protein] (PMID 25649257)
- [Pioglitazone co-treated with the compound] results in decreased expression of UMPS mRNA (PMID 20847119)
- [Rosiglitazone co-treated with the compound] results in decreased expression of UMPS mRNA (PMID 20847119)
- [Troglitazone co-treated with the compound] results in decreased expression of UMPS mRNA (PMID 20847119)
- Troglitazone inhibits the reaction [the compound results in decreased expression of UMPS mRNA] (PMID 20847119)
- [Pioglitazone co-treated with the compound] results in increased expression of VASN mRNA (PMID 20847119)
- Pioglitazone inhibits the reaction [the compound results in increased expression of VASN mRNA] (PMID 20847119)
- [Rosiglitazone co-treated with the compound] results in increased expression of VASN mRNA (PMID 20847119)
- Rosiglitazone inhibits the reaction [the compound results in increased expression of VASN mRNA] (PMID 20847119)
- [Troglitazone co-treated with the compound] results in increased expression of VASN mRNA (PMID 20847119)
- Troglitazone inhibits the reaction [the compound results in increased expression of VASN mRNA] (PMID 20847119)
- 1-(3,4-dihydroxyphenyl)-3-(2-methoxyphenyl)prop-2-en-1-one inhibits the reaction [the compound results in increased expression of VCAM1 mRNA] (PMID 28063877)
- [Deferoxamine co-treated with the compound] results in increased expression of VEGFA mRNA (PMID 35690295)
- [Pioglitazone co-treated with the compound] results in increased expression of VEGFA mRNA (PMID 20847119)
- Pioglitazone inhibits the reaction [the compound results in increased expression of VEGFA mRNA] (PMID 20847119)
- [Rosiglitazone co-treated with the compound] results in increased expression of VEGFA mRNA (PMID 20847119)
- Rosiglitazone inhibits the reaction [the compound results in increased expression of VEGFA mRNA] (PMID 20847119)
- [Troglitazone co-treated with the compound] results in increased expression of VEGFA mRNA (PMID 20847119)
- Troglitazone inhibits the reaction [the compound results in increased expression of VEGFA mRNA] (PMID 20847119)
- Pioglitazone inhibits the reaction [the compound results in increased expression of ZC3H11A mRNA] (PMID 20847119)
- Rosiglitazone inhibits the reaction [the compound results in increased expression of ZC3H11A mRNA] (PMID 20847119)
- Troglitazone inhibits the reaction [the compound results in increased expression of ZC3H11A mRNA] (PMID 20847119)
- [Pioglitazone co-treated with the compound] results in increased expression of ZFP36 mRNA (PMID 20847119)
- [Rosiglitazone co-treated with the compound] results in increased expression of ZFP36 mRNA (PMID 20847119)
- [Troglitazone co-treated with the compound] results in increased expression of ZFP36 mRNA (PMID 20847119)
- Troglitazone inhibits the reaction [the compound results in increased expression of ZFP36 mRNA] (PMID 20847119)
- Pioglitazone inhibits the reaction [the compound results in increased expression of ZNF117 mRNA] (PMID 20847119)
- Rosiglitazone inhibits the reaction [the compound results in increased expression of ZNF117 mRNA] (PMID 20847119)
- Troglitazone inhibits the reaction [the compound results in increased expression of ZNF117 mRNA] (PMID 20847119)
- Pioglitazone inhibits the reaction [the compound results in increased expression of ZNF681 mRNA] (PMID 20847119)
- Rosiglitazone inhibits the reaction [the compound results in increased expression of ZNF681 mRNA] (PMID 20847119)
- Troglitazone inhibits the reaction [the compound results in increased expression of ZNF681 mRNA] (PMID 20847119)

Effects on cell and tissue processes:
- 1-(3,4-dihydroxyphenyl)-3-(2-methoxyphenyl)prop-2-en-1-one inhibits the reaction [the compound results in increased apoptotic process], in Retina, Neuroglia, Cell Line, Transformed (PMID 29111459)
- 3,4-dihydroxyphenyllactic acid inhibits the reaction [the compound results in increased apoptotic process], in Human Umbilical Vein Endothelial Cells (PMID 29128606)
- acetovanillone inhibits the reaction [the compound results in increased apoptotic process], in Retina, Neuroglia, Cell Line, Transformed (PMID 29111459)
- Acetylcysteine inhibits the reaction [the compound results in increased apoptotic process], in Retina, Neuroglia, Cell Line, Transformed (PMID 29111459)
- [Folic Acid deficiency co-treated with the compound] results in decreased apoptotic process, in Placenta, Epithelial Cells, Cell Line, Tumor (PMID 29425713)
- isosalipurposide inhibits the reaction [the compound results in increased apoptotic process], in Hep G2 Cells (PMID 26028482)
- nectandrin-B inhibits the reaction [[the compound results in increased cleavage of CASP3 protein] which results in increased apoptotic process], in Hep G2 Cells (PMID 27511913)
- nectandrin-B inhibits the reaction [[the compound results in increased cleavage of PARP1 protein] which results in increased apoptotic process], in Hep G2 Cells (PMID 27511913)
- Peptides inhibits the reaction [the compound results in increased apoptotic process], in Liver, Cell Line (PMID 23994092)
- Pioglitazone promotes the reaction [the compound results in increased apoptotic process], in Retinal Pigment Epithelium, Cell Line (PMID 20847119)
- PPARG affects the reaction [the compound results in increased apoptotic process], in Retinal Pigment Epithelium, Cell Line (PMID 20847119)
- Quercetin inhibits the reaction [the compound results in increased apoptotic process], in Hepatocytes, Cell Line, Transformed (PMID 27050144)
- Resveratrol inhibits the reaction [the compound results in increased apoptotic process], in Human Umbilical Vein Endothelial Cells (PMID 25522270)
- Rosiglitazone promotes the reaction [the compound results in increased apoptotic process], in Retinal Pigment Epithelium, Cell Line (PMID 20847119)
- rutecarpine inhibits the reaction [the compound results in increased apoptotic process], in Hep G2 Cells (PMID 28025122)
- the compound results in increased apoptotic process, in Retinal Pigment Epithelium, Cell Line (PMID 20847119)
- the compound results in increased apoptotic process, in Liver, Cell Line (PMID 23994092)
- the compound results in increased apoptotic process, in Liver, Cells, Cultured (PMID 24394546)
- the compound results in increased apoptotic process, in Hep G2 Cells (PMID 26028482, 28025122)
- the compound results in increased apoptotic process, in Human Umbilical Vein Endothelial Cells (PMID 25522270, 29128606)
- the compound results in increased apoptotic process, in Hepatocytes, Cell Line, Transformed (PMID 27050144)
- the compound results in increased apoptotic process, in Retina, Neuroglia, Cell Line, Transformed (PMID 29111459)
- [the compound results in increased cleavage of CASP3 protein] which results in increased apoptotic process, in Hep G2 Cells (PMID 27511913)
- [the compound results in increased cleavage of PARP1 protein] which results in increased apoptotic process, in Hep G2 Cells (PMID 27511913)
- Troglitazone inhibits the reaction [the compound results in increased apoptotic process], in Retinal Pigment Epithelium, Cell Line (PMID 20847119)
- Resveratrol inhibits the reaction [the compound results in decreased ATP biosynthetic process], in Human Umbilical Vein Endothelial Cells (PMID 25522270)
- the compound results in decreased ATP biosynthetic process, in Human Umbilical Vein Endothelial Cells (PMID 25522270)
- [the compound co-treated with Adenosine Triphosphate] results in increased calcium-mediated signaling, in U937 Cells (PMID 9511736)
- the compound results in increased calcium-mediated signaling, in U937 Cells (PMID 9511736)
- 2-(4-morpholinyl)-8-phenyl-4H-1-benzopyran-4-one inhibits the reaction [rutecarpine inhibits the reaction [the compound results in increased cell death]], in Hep G2 Cells (PMID 28025122)
- 5,9a-dihydro-5-oxopyrrolo(2,1-c-3,4-b')dithiomorpholine inhibits the reaction [the compound results in increased cell death], in U937 Cells (PMID 15453636)
- Acetylcysteine inhibits the reaction [the compound results in increased cell death], in Cervix Uteri, Cell Line, Tumor (PMID 25478571)
- caffeic acid inhibits the reaction [the compound results in increased cell death], in U937 Cells (PMID 9870564)

Compound: tert-Butylhydroperoxide (MeSH D020122)
